Automatic matches of the figure's words to Homo sapiens gene names (unchecked): HGF, CCND1, RELA, VEGFA, RUNX2, PAX7, BMI1

Caption: Schematic diagram illustrating effect of the TWEAK/Fn14 axis on multipotent stem/progenitor cells. Binding of trimeric TWEAK to Fn14 receptor leads to the recruitment of cIAPs and various TRAFs resulting in the activation of multiple downstream signaling cascades. TWEAK stimulates the canonical NF-κB pathway which causes the proliferation of liver progenitor cells, differentiation of endothelial progenitor cells, and decreased proliferation and increased differentiation of neural progenitor cells, as well as increased proliferation and decreased differentiation of satellite cells and osteobalsts. TWEAK or TWEAK-activated canonical NF-κB can further activate Notch signaling resulting in decreased proliferation and differentiation of satellite cells but increased proliferation and differentiation of pancreatic duct epithelial cells. TWEAK also activates MAPK signaling cascades resulting in the activation of the AP-1 transcription factor to drive gene expression. The activated genes contribute to increased proliferation and decreased differentiation of satellite cells as well as decreased proliferation and differentiation of erythroid progenitor cells. A20, a NF-κB-dependent gene; AP-1, activator protein-1; Bmi1, BMI1 polycomb ring finger oncogene; cdc2, cell division cycle protein 2; cIAPs, cellular inhibitor of apoptosis proteins; e-MyHC, embryonic myosin heavy chain; ERK, extracellular signal-regulated kinase; Fn14, fibroblast growth factor‐inducible 14; hes1, Hes family BHLH transcription factor 1; IκB, inhibitor of NF-κB; JNK, c-Jun N-terminal kinase; MAPK, mitogen-activated protein kinase; MyoD, myogenic fifferentiation 1; Pax7, paired box 7; NF-κB, nuclear factor kappa-light-chain-enhancer of activated B cells; NGN3, neurogenin 3; NIK, NF‐κB‐inducing kinase; TRAFs, tumor necrosis factor receptor-associated factors; TWEAK, tumor necrosis factor-like weak inducer of apoptosis; VEGFA, vascular endothelial growth factor A
Paper: A potential fate decision landscape of the TWEAK/Fn14 axis on stem and progenitor cells: a systematic review. Sijia Wang, et al. Stem Cell Res Ther. 2022;13:270. PMC9210594, F2
Pathway figure: Potential fate decision landscape of the TWEAK/Fn14 axis on stem and progenitor cells: a systematic review
